MNXR159235: 2-lysophosphatidylcholine O-acyl transferase (22:6(4Z,7Z,10Z,13Z,16Z,19Z)/18:3(6Z,9Z,12Z))

Reaction: 1-22:6(4Z,7Z,10Z,13Z,16Z,19Z)-2-lysophosphatidylcholine (MNXM1091655) + (6Z,9Z,12Z)-octadecatrienoyl-CoA (MNXM1104071) = Phosphatidylcholine(22:6(4Z,7Z,10Z,13Z,16Z,19Z)/18:3(6Z,9Z,12Z)) (MNXM1093816) + CoA (MNXM727276)
Not balanced or not checked.
Compounds:
- 1-22:6(4Z,7Z,10Z,13Z,16Z,19Z)-2-lysophosphatidylcholine (MNXM1091655; biggM:1agpc226)
- (6Z,9Z,12Z)-octadecatrienoyl-CoA (MNXM1104071; chebi:57363), C39H60N7O17P3S, charge -4, SMILES CCCCC/C=C\C/C=C\C/C=C\CCCCC(=O)SCCNC(=O)CCNC(=O)[C@H](O)C(C)(C)COP(=O)([O-])OP(=O)([O-])OC[C@H]1O[C@@H](N2C=NC3=C2N=CN=C3N)[C@H](O)[C@@H]1OP(=O)([O-])[O-]
- Phosphatidylcholine(22:6(4Z,7Z,10Z,13Z,16Z,19Z)/18:3(6Z,9Z,12Z)) (MNXM1093816; biggM:pc226n3183n6)
- CoA (MNXM727276; chebi:57287), C21H32N7O16P3S, charge -4, SMILES CC(C)(COP(=O)([O-])OP(=O)([O-])OC[C@H]1O[C@@H](N2C=NC3=C2N=CN=C3N)[C@H](O)[C@@H]1OP(=O)([O-])[O-])[C@@H](O)C(=O)NCCC(=O)NCCS

The same reaction in each source database:
- BiGG LPCAT_DHA_GLNA_sn2_c (2-lysophosphatidylcholine O-acyl transferase (22:6(4Z,7Z,10Z,13Z,16Z,19Z)/18:3(6Z,9Z,12Z))): Coenzyme A + Phosphatidylcholine(22:6(4Z,7Z,10Z,13Z,16Z,19Z)/18:3(6Z,9Z,12Z)) = Gamma-linolenoyl-CoA + 1-22:6(4Z,7Z,10Z,13Z,16Z,19Z)-2-lysophosphatidylcholine
